Type: synthetic organic

Targets:
5-HT6 receptor [HTR6] (antagonist; pKi 7.3-7.9; human; PMID 9730917, 9647481)
5-HT6 receptor [Htr6] (antagonist; pKi 7.4-7.6; rat; PMID 9730917, 9647481)

Ligand: Ro 04-6790